EC 2.4.1.173, sterol 3beta-glucosyltransferase (SABIO-RK enzyme)
Other names: UDP-glucose:sterol 3-O-beta-D-glucosyltransferase; UDPG:sterol glucosyltransferase; UDP-glucose-sterol beta-glucosyltransferase; sterol:UDPG glucosyltransferase; UDPG-SGTase; uridine diphosphoglucose-poriferasterol glucosyltransferase; uridine diphosphoglucose-sterol glucosyltransferase; sterol glucosyltransferase; sterol-beta-D-glucosyltransferase; UDP-glucose-sterol glucosyltransferase
Class: Transferases > Glycosyltransferases > Hexosyltransferases

Reactions measured:
- UDPglucose + Sterol <-> UDP + Sterol 3-beta-D-glucoside
- UDPglucose + Sitosterol <-> UDP + beta-Sitosterol 3beta-D-glucoside
- UDPglucose + Ergosterol <-> UDP + Ergosterol 3beta-D-glucoside
- UDPglucose + Solasodine <-> UDP + Solasodine 3beta-D-glucoside
- UDPglucose + 3beta-Hydroxyandrost-5-en-17-one <-> UDP + Dehydroepiandrosterone 3beta-D-glucoside
- Cholesterol + UDPglucose <-> UDP + Cholesterol 3beta-D-glucoside
- UDPglucose + Brassicasterol <-> UDP + Brassicasterol 3beta-D-glucoside
- UDPglucose + 3beta-Hydroxy-pregna-5,16-dien-20-one <-> UDP + 3beta-Hydroxy-pregna-5,16-dien-20-one 3beta-D-glucoside
- UDPglucose + Pregnenolone <-> UDP + Pregnenolone 3beta-D-glucoside
- UDPglucose + 3beta-Hydroxy 16,17alpha-epoxypregnenolone <-> UDP + 3beta-Hydroxy 16,17alpha-epoxypregnenolone 3beta-D-glucoside
- UDPglucose + Phytosterol <-> UDP + Stigmasterol 3beta-D-glucoside
- UDPglucose + trans-Androsterone <-> UDP + trans-Androsterone 3beta-D-glucoside
- UDPglucose + 5alpha-Cholestan-3beta-ol <-> UDP + 5alpha-Cholestan-3beta-ol 3beta-D-glucoside